MNXR163854: reaction in the MetaNetX namespace

Reaction: Lipoyl-carrier protein E2 (MNXM1089645) + (R)-lipoyl-5'-AMP (MNXM732889) = AMP (MNXM728294) + Enzyme N6-(lipoyl)lysine (MNXM741250)
Not balanced or not checked.
Compounds:
- Lipoyl-carrier protein E2 (MNXM1089645; keggC:C22158), H5N*, charge 0, SMILES [H]N([H])[*]([H])([H])[H]
- (R)-lipoyl-5'-AMP (MNXM732889; chebi:83091), C18H25N5O8PS2, charge -1, SMILES NC1=NC=NC2=C1N=CN2[C@@H]1O[C@H](COP(=O)([O-])OC(=O)CCCC[C@@H]2CCSS2)[C@@H](O)[C@H]1O
- AMP (MNXM728294; chebi:456215), C10H12N5O7P, charge -2, SMILES NC1=NC=NC2=C1N=CN2[C@@H]1O[C@H](COP(=O)([O-])[O-])[C@@H](O)[C@H]1O
- Enzyme N6-(lipoyl)lysine (MNXM741250; keggC:C15972), C8H14NOS2*, charge 0, SMILES [*]NC(=O)CCCC[C@@H]1CCSS1

The same reaction in each source database:
- KEGG R12450: Lipoyl-AMP + Lipoyl-carrier protein E2 <=> Enzyme N6-(lipoyl)lysine + AMP
